Glyoxal (cpd10147) in ModelSEED biochemistry

formula C2H2O2, charge 0, mass 58.0; SMILES O=CC=O; InChIKey LEQAOMBKQFMDFZ-UHFFFAOYSA-N

Synonyms: 1,2-Ethanedione; 1,2-ethanedione; Biformal; Biformyl; Diformal; Diformyl; Ethanedial; Oxalaldehyde

KEGG C14448; MetaCyc CPD-8887; ChEBI 34779

Formed in:
- H2O + O2 + 2-Oxoglutarate + 1iNisup6sup-ethenoadenine-in-DNA <=> CO2 + Succinate + Glyoxal + DNA-Adenines (rxn42817)
- Glycolaldehyde + NAD-P-OR-NOP <=> H+ + Glyoxal + NADH-P-OR-NOP (rxn47674)
- N(2)-(1-hydroxy-2-oxoethyl)-dGTP => dGTP + Glyoxal (rxn54246)
- N(2)-(1-hydroxy-2-oxoethyl)-GTP => GTP + Glyoxal (rxn54248)
- N(2)-(1-hydroxy-2-oxoethyl)-GDP => GDP + Glyoxal (rxn54249)
- N(2)-(1-hydroxy-2-oxoethyl)-GMP => GMP + Glyoxal (rxn54252)
- H2O + O2 + 2-Oxoglutarate + a 1,N(6)-etheno-2'-deoxyadenosine in single-stranded DNA <=> CO2 + Succinate + Glyoxal + a 2'-deoxyadenosine in single-stranded DNA (rxn56924)
- H2O + O2 + 2-Oxoglutarate + a 1,N(6)-etheno-2'-deoxyadenosine in double-stranded DNA <=> CO2 + Succinate + Glyoxal + a 2'-deoxyadenosine in double-stranded DNA (rxn56925)
- H2O + O2 + 2-Oxoglutarate + a 3,N(4)-etheno-2'-deoxycytidine in double-stranded DNA <=> CO2 + Succinate + Glyoxal + a 2'-deoxycytidine in double-stranded DNA (rxn56926)
- H2O + O2 + 2-Oxoglutarate + a 3,N(4)-etheno-2'-deoxycytidine in single-stranded DNA <=> CO2 + Succinate + Glyoxal + a 2'-deoxycytidine in single-stranded DNA (rxn56927)
- H2O + O2 + 2-Oxoglutarate + a 1,N(2)-etheno-2'-deoxyguanosine in single-stranded DNA <=> CO2 + Succinate + Glyoxal + a 2'-deoxyguanosine in single-stranded DNA (rxn56930)
- H2O + O2 + 2-Oxoglutarate + a 1,N(2)-etheno-2'-deoxyguanosine in double-stranded DNA <=> CO2 + Succinate + Glyoxal + a 2'-deoxyguanosine in double-stranded DNA (rxn56931)
Consumed in:
- H2O + O2 + Glyoxal => H2O2 + Glyoxalate + H+ (rxn44541, EC 1.2.3.15)
- H2O + Glyoxal => H+ + Glycolate (rxn48368)
- Glyoxal + L-Arginyl-protein <=> N(omega)-(1-hydroxy-2-oxoethyl)-L-arginyl-[protein] (rxn54242)
- Glyoxal + L-lysyl-[protein] <=> N(6)-(1-hydroxy-2-oxoethyl)-L-lysyl-[protein] (rxn54243)
- Glyoxal + L-cysteinyl-[protein] <=> S-(1-hydroxy-2-oxoethyl)-L-cysteinyl-[protein] (rxn54244)
- Glyoxal + a 2'-deoxyguanosine in DNA <=> an N(2)-(1-hydroxy-2-oxoethyl)-2'-deoxyguanosine in DNA (rxn54261)
- Glyoxal + a guanosine in RNA <=> an N(2)-(1-hydroxy-2-oxoethyl)-guanosine in RNA (rxn54262)
- 4--1-D-Ribitylamino-5-aminouracil + Glyoxal => H2O + 5-(2-oxoethylideneamino)-6-(D-ribitylamino)uracil (rxn55419)